Spermidine biosynthesis in Solanum lycopersicum (Tomato) (Lycopersicon esculentum)

Class: Amine and polyamine biosynthesis

Sub-pathway: spermidine from putrescine
Step 1 of 1: Spermidine synthase, gene SPDSYN, UniProt Q9ZS45, EC 2.5.1.16
  S-adenosyl 3-(methylsulfanyl)propylamine + putrescine = S-methyl-5'-thioadenosine + spermidine + H(+) [RHEA:12721]
